EC 6.1.1.20: phenylalanine--tRNA ligase (part 1 of 2)

Other names: phenylalanine translase; phenylalanyl-tRNA synthetase
Class: Ligases (EC 6.-.-.-) > Forming carbon-oxygen bonds (EC 6.1.-.-) > Ligases forming aminoacyl-tRNA and related compounds (EC 6.1.1.-)
Reaction catalysed:
- tRNA(Phe) + L-phenylalanine + ATP = L-phenylalanyl-tRNA(Phe) + AMP + diphosphate + H(+)
Rhea reactions: tRNA(Phe) + L-phenylalanine + ATP = L-phenylalanyl-tRNA(Phe) + AMP + diphosphate + H(+) (RHEA:19413)
Cofactors recorded on its proteins: Mg(2+) (999)

Swiss-Prot proteins (1008 in 702 organisms):
- Acaryochloris marina (strain MBIC 11017): pheS (B0C6I2)
- Acetivibrio thermocellus (strain ATCC 27405 / DSM 1237 / JCM 9322 / NBRC 103400 / NCIMB 10682 / NRRL B-4536 / VPI 7372) (Clostridium thermocellum): pheS (A3DBX6)
- Acholeplasma laidlawii (strain PG-8A): pheS (A9NEU5)
- Acidithiobacillus ferrooxidans (strain ATCC 23270 / DSM 14882 / CIP 104768 / NCIMB 8455) (Ferrobacillus ferrooxidans (strain ATCC 23270)): pheS (B7J7S6)
- Acidithiobacillus ferrooxidans (strain ATCC 53993 / BNL-5-31) (Leptospirillum ferrooxidans (ATCC 53993)): pheS (B5EN53)
- Acidovorax ebreus (strain TPSY) (Diaphorobacter sp. (strain TPSY)): pheS (B9MHY2)
- Acidovorax sp. (strain JS42): pheS (A1W8I2)
- Acinetobacter baumannii (strain AYE): pheS (B0V5Q6)
- Acinetobacter baumannii (strain SDF): pheS (B0VV85)
- Acinetobacter baylyi (strain ATCC 33305 / BD413 / ADP1): pheS (Q6F872), pheT (Q6F873)
- Actinobacillus pleuropneumoniae serotype 3 (strain JL03): pheS (B0BUG7)
- Actinobacillus pleuropneumoniae serotype 5b (strain L20): pheS (A3MZX4)
- Actinobacillus pleuropneumoniae serotype 7 (strain AP76): pheS (B3H137)
- Actinobacillus succinogenes (strain ATCC 55618 / DSM 22257 / CCUG 43843 / 130Z): pheS (A6VP83)
- Aeromonas hydrophila subsp. hydrophila (strain ATCC 7966 / DSM 30187 / BCRC 13018 / CCUG 14551 / JCM 1027 / KCTC 2358 / NCIMB 9240 / NCTC 8049): pheS (A0KKP5)
- Aeromonas salmonicida (strain A449): pheS (A4SMA8)
- Aeropyrum pernix (strain ATCC 700893 / DSM 11879 / JCM 9820 / NBRC 100138 / K1): pheS (Q9Y9I6), pheT (Q9Y9I3)
- Afipia carboxidovorans (strain ATCC 49405 / DSM 1227 / KCTC 32145 / OM5) (Oligotropha carboxidovorans): pheS (B6JCK5)
- Agathobacter rectalis (strain ATCC 33656 / DSM 3377 / JCM 17463 / KCTC 5835 / VPI 0990) (Eubacterium rectale): pheS (C4ZBJ4)
- Agrobacterium fabrum (strain C58 / ATCC 33970) (Agrobacterium tumefaciens (strain C58)): pheS (Q8UIN5), pheT (Q8UIN4)
- Albidiferax ferrireducens (strain ATCC BAA-621 / DSM 15236 / T118) (Rhodoferax ferrireducens): pheS (Q21YS9)
- Alcanivorax borkumensis (strain ATCC 700651 / DSM 11573 / NCIMB 13689 / SK2): pheS (Q0VNG2)
- Aliivibrio fischeri (strain ATCC 700601 / ES114) (Vibrio fischeri): pheS (Q5E5G6), pheT (Q5E5G5)
- Aliivibrio fischeri (strain MJ11) (Vibrio fischeri): pheS (B5FDX4)
- Aliivibrio salmonicida (strain LFI1238) (Vibrio salmonicida (strain LFI1238)): pheS (B6EN08)
- Alkaliphilus metalliredigens (strain QYMF): pheS (A6TNP8)
- Alkaliphilus oremlandii (strain OhILAs) (Clostridium oremlandii (strain OhILAs)): pheS (A8MI78)
- Alteromonas mediterranea (strain DSM 17117 / CIP 110805 / LMG 28347 / Deep ecotype): pheS (B4RS43)
- Amoebophilus asiaticus (strain 5a2): pheS (B3ERN3)
- Anaeromyxobacter dehalogenans (strain 2CP-C): pheT (Q2IJB3)
- Anaplasma marginale (strain St. Maries): pheS (Q5PBV2), pheT (Q5PA83)
- Anoxybacillus flavithermus (strain DSM 21510 / WK1): pheS (B7GGW8)
- Aquifex aeolicus (strain VF5): pheS (O67087), pheT (O67620)
- Arabidopsis thaliana (Mouse-ear cress): At4g39280 (Q9T034), At1g72550 (Q9SGE9), At3g58140 (Q94K73)
- Archaeoglobus fulgidus (strain ATCC 49558 / DSM 4304 / JCM 9628 / NBRC 100126 / VC-16): pheS (O28324), pheT (O28848)
- Aromatoleum aromaticum (strain DSM 19018 / LMG 30748 / EbN1) (Azoarcus sp. (strain EbN1)): pheS (Q5P7X9), pheT (Q5P7Y0)
- Aster yellows witches'-broom phytoplasma (strain AYWB): pheS (Q2NJZ3), pheT (Q2NJZ2)
- Azoarcus olearius: pheS (A1K4E5)
- Azobacteroides pseudotrichonymphae genomovar. CFP2: pheS (B6YQ38)
- Azotobacter vinelandii (strain DJ / ATCC BAA-1303): pheS (C1DF46)
- Bacillus anthracis: pheS (Q81L30), pheT (Q81L31)
- Bacillus anthracis (strain A0248): pheS (C3PAE9)
- Bacillus anthracis (strain CDC 684 / NRRL 3495): pheS (C3L8T8)
- Bacillus cereus (strain 03BB102): pheS (C1EU00)
- Bacillus cereus (strain AH187): pheS (B7HRK2)
- Bacillus cereus (strain AH820): pheS (B7JR67)
- Bacillus cereus (strain ATCC 10987 / NRS 248): pheS (Q72ZI1), pheT (Q72ZI2)
- Bacillus cereus (strain ATCC 14579 / DSM 31 / CCUG 7414 / JCM 2152 / NBRC 15305 / NCIMB 9373 / NCTC 2599 / NRRL B-3711): pheS (Q817I6), pheT (Q817I7)
- Bacillus cereus (strain B4264): pheS (B7HF77)
- Bacillus cereus (strain G9842): pheS (B7IJW0)
- Bacillus cereus (strain Q1): pheS (B9J063)
- Bacillus cereus (strain ZK / E33L): pheS (Q633N4), pheT (Q633N5)
- Bacillus cytotoxicus (strain DSM 22905 / CIP 110041 / 391-98 / NVH 391-98): pheS (A7GTL0)
- Bacillus licheniformis (strain ATCC 14580 / DSM 13 / JCM 2505 / CCUG 7422 / NBRC 12200 / NCIMB 9375 / NCTC 10341 / NRRL NRS-1264 / Gibson 46): pheS (Q65GD2), pheT (Q65GD3)
- Bacillus mycoides (strain KBAB4) (Bacillus weihenstephanensis): pheS (A9VJM4)
- Bacillus pumilus (strain SAFR-032): pheS (A8FG17)
- Bacillus subtilis (strain 168): pheS (P17921), pheT (P17922)
- Bacillus thuringiensis subsp. konkukian (strain 97-27): pheS (Q6HCW7), pheT (Q6HCW8)
- Bacteroides fragilis (strain ATCC 25285 / DSM 2151 / CCUG 4856 / JCM 11019 / LMG 10263 / NCTC 9343 / Onslow / VPI 2553 / EN-2): pheS (Q5LAS4), pheT (Q5LC76)
- Bacteroides fragilis (strain YCH46): pheS (Q64R71), pheT (Q64T65)
- Bacteroides thetaiotaomicron (strain ATCC 29148 / DSM 2079 / JCM 5827 / CCUG 10774 / NCTC 10582 / VPI-5482 / E50): pheS (Q8A756), pheT (Q8AA39)
- Bartonella bacilliformis (strain ATCC 35685 / KC583 / Herrer 020/F12,63): pheS (A1UUA8)
- Bartonella henselae (strain ATCC 49882 / DSM 28221 / CCUG 30454 / Houston 1) (Rochalimaea henselae): pheS (Q6G5E3), pheT (Q6G5I2)
- Bartonella quintana (strain Toulouse) (Rochalimaea quintana): pheS (Q6G0Y4), pheT (Q6G0Y3)
- Bartonella tribocorum (strain DSM 28219 / CCUG 45778 / CIP 105476 / IBS 506): pheS (A9ILQ3)
- Bdellovibrio bacteriovorus (strain ATCC 15356 / DSM 50701 / NCIMB 9529 / HD100): pheS (Q6MMJ2), pheT (Q6MMJ1)
- Beijerinckia indica subsp. indica (strain ATCC 9039 / DSM 1715 / NCIMB 8712): pheS (B2IGL6)
- Bifidobacterium adolescentis (strain ATCC 15703 / DSM 20083 / NCTC 11814 / E194a): pheS (A1A1X6)
- Bifidobacterium animalis subsp. lactis (strain AD011): pheS (B8DU51)
- Bifidobacterium longum (strain NCC 2705): pheS (Q8G5E7), pheT (Q8G5E8)
- Bifidobacterium longum subsp. infantis (strain ATCC 15697 / DSM 20088 / JCM 1222 / NCTC 11817 / S12): pheS (B7GTP9)
- Blochmanniella floridana: pheS (Q7VR67), pheT (Q7VR66)
- Blochmanniella pennsylvanica (strain BPEN): pheS (Q492V1), pheT (Q492V0)
- Bordetella bronchiseptica (strain ATCC BAA-588 / NCTC 13252 / RB50) (Alcaligenes bronchisepticus): pheS (Q7WKR5), pheT (Q7WKR4)
- Bordetella parapertussis (strain 12822 / ATCC BAA-587 / NCTC 13253): pheS (Q7W7C7), pheT (Q7W7C6)
- Bordetella pertussis (strain Tohama I / ATCC BAA-589 / NCTC 13251): pheS (Q7VVR4), pheT (Q7VVR5)
- Borrelia duttonii (strain Ly): pheT (B5RM71)
- Borrelia garinii subsp. bavariensis (strain ATCC BAA-2496 / DSM 23469 / PBi) (Borreliella bavariensis): pheT (Q661A7)
- Borrelia hermsii (strain HS1 / DAH): pheT (B2S0L6)
- Borrelia recurrentis (strain A1): pheT (B5RPL7)
- Borrelia turicatae (strain 91E135): pheT (A1QZU9)
- Borreliella afzelii (strain PKo) (Borrelia afzelii): pheT (Q0SMZ4)
- Borreliella burgdorferi (strain ATCC 35210 / DSM 4680 / CIP 102532 / B31) (Borrelia burgdorferi): pheS (P94282), pheT (P94283)
- Borreliella burgdorferi (strain ZS7) (Borrelia burgdorferi): pheT (B7J278)
- Bradyrhizobium diazoefficiens (strain JCM 10833 / BCRC 13528 / IAM 13628 / NBRC 14792 / USDA 110): pheS (Q89WI1), pheT (Q89WI2)
- Bradyrhizobium sp. (strain BTAi1 / ATCC BAA-1182): pheS (A5E8L7)
- Bradyrhizobium sp. (strain ORS 278): pheS (A4YJN0)
- Brucella abortus (strain 2308): pheS (Q2YQV5), pheT (Q2YQV4)
- Brucella abortus (strain S19): pheS (B2S9B8)
- Brucella abortus biovar 1 (strain 9-941): pheS (Q57AE0), pheT (Q57AD9)
- Brucella anthropi (strain ATCC 49188 / DSM 6882 / CCUG 24695 / JCM 21032 / LMG 3331 / NBRC 15819 / NCTC 12168 / Alc 37) (Ochrobactrum anthropi): pheS (A6WX16)
- Brucella canis (strain ATCC 23365 / NCTC 10854 / RM-666): pheS (A9M9V4)
- Brucella melitensis biotype 1 (strain ATCC 23456 / CCUG 17765 / NCTC 10094 / 16M): pheS (Q8YE73), pheT (Q8YE74)
- Brucella melitensis biotype 2 (strain ATCC 23457): pheS (C0RG06)
- Brucella ovis (strain ATCC 25840 / 63/290 / NCTC 10512): pheS (A5VT73)
- Brucella suis (strain ATCC 23445 / NCTC 10510): pheS (B0CJX0)
- Brucella suis biovar 1 (strain 1330): pheS (Q8FXX5), pheT (Q8FXX4)
- Buchnera aphidicola subsp. Acyrthosiphon pisum (strain APS) (Acyrthosiphon pisum symbiotic bacterium): pheS (P57229), pheT (P57230)
- Buchnera aphidicola subsp. Baizongia pistaciae (strain Bp): pheS (P59504), pheT (P59505)
- Buchnera aphidicola subsp. Schizaphis graminum (strain Sg): pheS (P59056), pheT (P59057)
- Burkholderia cenocepacia (strain ATCC BAA-245 / DSM 16553 / LMG 16656 / NCTC 13227 / J2315 / CF5610) (Burkholderia cepacia (strain J2315)): pheS (B4E7I9)
- Burkholderia lata (strain ATCC 17760 / DSM 23089 / LMG 22485 / NCIMB 9086 / R18194 / 383): pheS (Q39H51), pheT (Q39H50)
- Burkholderia mallei (strain ATCC 23344): pheS (Q62KI6), pheT (Q62KI7)
- Burkholderia mallei (strain NCTC 10247): pheS (A3MJU2)
- Burkholderia pseudomallei (strain 1106a): pheS (A3NUI8)
- Burkholderia pseudomallei (strain 1710b): pheS (Q3JT08), pheT (Q3JT07)
- Burkholderia pseudomallei (strain K96243): pheS (Q63TM6), pheT (Q63TM7)
- Burkholderia thailandensis (strain ATCC 700388 / DSM 13276 / CCUG 48851 / CIP 106301 / E264): pheS (Q2SVE2), pheT (Q2SVE3)
- Burkholderia vietnamiensis (strain G4 / LMG 22486) (Burkholderia cepacia (strain R1808)): pheS (A4JDU8)
- Caenorhabditis elegans: fars-3 (Q19713)
- Caldanaerobacter subterraneus subsp. tengcongensis (strain DSM 15242 / JCM 11007 / NBRC 100824 / MB4) (Thermoanaerobacter tengcongensis): pheS (Q8R9C6), pheT (Q8R9C7)
- Caldicellulosiruptor bescii (strain ATCC BAA-1888 / DSM 6725 / KCTC 15123 / Z-1320) (Anaerocellum thermophilum): pheS (B9MRS9)
- Caldicellulosiruptor saccharolyticus (strain ATCC 43494 / DSM 8903 / Tp8T 6331): pheS (A4XKJ8)
- Campylobacter jejuni (strain RM1221): pheS (Q5HUR1), pheT (Q5HUR2)
- Campylobacter jejuni subsp. doylei (strain ATCC BAA-1458 / RM4099 / 269.97): pheS (A7H3F0)
- Campylobacter jejuni subsp. jejuni serotype O:2 (strain ATCC 700819 / NCTC 11168): pheS (Q9PP34), pheT (Q9PP35)
- Campylobacter jejuni subsp. jejuni serotype O:23/36 (strain 81-176): pheS (A1VZN1)
- Campylobacter jejuni subsp. jejuni serotype O:6 (strain 81116 / NCTC 11828): pheS (A8FLU6)
- Campylobacter lari (strain RM2100 / D67 / ATCC BAA-1060): pheS (B9KD77)
- Candida albicans (Yeast): FRS1 (O13432)
- Carboxydothermus hydrogenoformans (strain ATCC BAA-161 / DSM 6008 / Z-2901): pheS (Q3ABT4), pheT (Q3ABT5)
- Caulobacter sp. (strain K31): pheS (B0SXZ7)
- Caulobacter vibrioides (strain ATCC 19089 / CIP 103742 / CB 15) (Caulobacter crescentus): pheS (Q9A9E4), pheT (Q9A9E5)
- Caulobacter vibrioides (strain NA1000 / CB15N) (Caulobacter crescentus): pheS (B8H307)
- Cellvibrio japonicus (strain Ueda107) (Pseudomonas fluorescens subsp. cellulosa): pheS (B3PL12)
- Cereibacter sphaeroides (strain ATCC 17023 / DSM 158 / JCM 6121 / CCUG 31486 / LMG 2827 / NBRC 12203 / NCIMB 8253 / ATH 2.4.1.) (Rhodobacter sphaeroides): pheS (Q3J5M4), pheT (Q3J5M6)
- Cereibacter sphaeroides (strain ATCC 17029 / ATH 2.4.9) (Rhodobacter sphaeroides): pheS (A3PGQ9)
- Cereibacter sphaeroides (strain KD131 / KCTC 12085) (Rhodobacter sphaeroides): pheS (B9KLE0)
- Chelativorans sp. (strain BNC1): pheS (Q11KJ9)
- Chlamydia abortus (strain DSM 27085 / S26/3) (Chlamydophila abortus): pheS (Q5L5A8), pheT (Q5L6W7)
- Chlamydia caviae (strain ATCC VR-813 / DSM 19441 / 03DC25 / GPIC) (Chlamydophila caviae): pheS (Q822B5), pheT (Q824J8)
- Chlamydia felis (strain Fe/C-56) (Chlamydophila felis): pheS (Q255M0)
- Chlamydia muridarum (strain MoPn / Nigg): pheS (Q9PL83), pheT (Q9PJR8)
- Chlamydia pneumoniae (Chlamydophila pneumoniae): pheS (Q9Z6R6), pheT (Q9Z7W0)
- Chlamydia trachomatis serovar A (strain ATCC VR-571B / DSM 19440 / HAR-13): pheS (Q3KKK3), pheT (Q3KLM3)
- Chlamydia trachomatis serovar D (strain ATCC VR-885 / DSM 19411 / UW-3/Cx): pheS (O84843), pheT (O84481)
- Chlorobaculum parvum (strain DSM 263 / NCIMB 8327) (Chlorobium vibrioforme subsp. thiosulfatophilum): pheS (B3QRM0)
- Chlorobaculum tepidum (strain ATCC 49652 / DSM 12025 / NBRC 103806 / TLS) (Chlorobium tepidum): pheS (Q8KAM6), pheT (Q8KEF9)
- Chlorobium chlorochromatii (strain CaD3): pheS (Q3APW3), pheT (Q3AQC6)
- Chlorobium limicola (strain DSM 245 / NBRC 103803 / 6330): pheS (B3EEB7)
- Chlorobium luteolum (strain DSM 273 / BCRC 81028 / 2530) (Pelodictyon luteolum): pheS (Q3B6M2), pheT (Q3B4Z2)
- Chlorobium phaeobacteroides (strain BS1): pheS (B3EKG5)
- Chlorobium phaeobacteroides (strain DSM 266 / SMG 266 / 2430): pheS (A1BJB6)
- Chlorobium phaeovibrioides (strain DSM 265 / 1930) (Prosthecochloris vibrioformis (strain DSM 265)): pheS (A4SCK0)
- Chloroherpeton thalassium (strain ATCC 35110 / GB-78): pheS (B3QUV1)
- Christiangramia forsetii (strain DSM 17595 / CGMCC 1.15422 / KT0803) (Gramella forsetii): pheS (A0M6W9)
- Chromobacterium violaceum (strain ATCC 12472 / DSM 30191 / JCM 1249 / CCUG 213 / NBRC 12614 / NCIMB 9131 / NCTC 9757 / MK): pheS (Q7NYC2), pheT (Q7NYC1)
- Chromohalobacter israelensis (strain ATCC BAA-138 / DSM 3043 / CIP 106854 / NCIMB 13768 / 1H11) (Chromohalobacter salexigens): pheS (Q1QWK3)
- Citrifermentans bemidjiense (strain ATCC BAA-1014 / DSM 16622 / JCM 12645 / Bem) (Geobacter bemidjiensis): pheS (B5EBY3)
- Clostridium acetobutylicum (strain ATCC 824 / DSM 792 / JCM 1419 / IAM 19013 / LMG 5710 / NBRC 13948 / NRRL B-527 / VKM B-1787 / 2291 / W): pheS (Q97GK9), pheT (Q97GL0)
- Clostridium beijerinckii (strain ATCC 51743 / NCIMB 8052) (Clostridium acetobutylicum): pheS (A6LTR7)
- Clostridium botulinum (strain 657 / Type Ba4): pheS (C3KTJ3)
- Clostridium botulinum (strain ATCC 19397 / Type A): pheS (A7FY80)
- Clostridium botulinum (strain Alaska E43 / Type E3): pheS (B2V594)
- Clostridium botulinum (strain Eklund 17B / Type B): pheS (B2TS55)
- Clostridium botulinum (strain Hall / ATCC 3502 / NCTC 13319 / Type A): pheS (A5I6L1)
- Clostridium botulinum (strain Kyoto / Type A2): pheS (C1FKM3)
- Clostridium botulinum (strain Langeland / NCTC 10281 / Type F): pheS (A7GHZ8)
- Clostridium botulinum (strain Loch Maree / Type A3): pheS (B1L0T0)
- Clostridium botulinum (strain Okra / Type B1): pheS (B1IML3)
- Clostridium kluyveri (strain ATCC 8527 / DSM 555 / NBRC 12016 / NCIMB 10680 / K1): pheS (A5N254)
- Clostridium novyi (strain NT): pheS (A0PZN8)
- Clostridium perfringens (strain 13 / Type A): pheS (Q8XJ75), pheT (Q8XJ76)
- Clostridium perfringens (strain ATCC 13124 / DSM 756 / JCM 1290 / NCIMB 6125 / NCTC 8237 / Type A): pheS (Q0TP72)
- Clostridium perfringens (strain SM101 / Type A): pheS (Q0SRU1)
- Clostridium tetani (strain Massachusetts / E88): pheS (Q891T7), pheT (Q891T8)
- Colwellia psychrerythraea (strain 34H / ATCC BAA-681) (Vibrio psychroerythus): pheS (Q47ZS4), pheT (Q47ZS5)
- Corynebacterium diphtheriae (strain ATCC 700971 / NCTC 13129 / Biotype gravis): pheS (Q6NHH2), pheT (Q6NHH1)
- Corynebacterium efficiens (strain DSM 44549 / YS-314 / AJ 12310 / JCM 11189 / NBRC 100395): pheS (Q8FTP1), pheT (Q8FTP0)
- Corynebacterium glutamicum (strain ATCC 13032 / DSM 20300 / JCM 1318 / BCRC 11384 / CCUG 27702 / LMG 3730 / NBRC 12168 / NCIMB 10025 / NRRL B-2784 / 534): pheS (Q8NQN7), pheT (Q8NQN6)
- Corynebacterium jeikeium (strain K411): pheS (Q4JW06), pheT (Q4JW05)
- Coxiella burnetii (strain CbuG_Q212) (Coxiella burnetii (strain Q212)): pheS (B6IZG0)
- Coxiella burnetii (strain CbuK_Q154) (Coxiella burnetii (strain Q154)): pheS (B6J7X7)
- Coxiella burnetii (strain Dugway 5J108-111): pheS (A9KGB7)
- Coxiella burnetii (strain RSA 331 / Henzerling II): pheS (A9N8K1)
- Coxiella burnetii (strain RSA 493 / Nine Mile phase I): pheS (Q83C14), pheT (Q83C15)
- Cronobacter sakazakii (strain ATCC BAA-894) (Enterobacter sakazakii): pheS (A7MNY9)
- Cupriavidus metallidurans (strain ATCC 43123 / DSM 2839 / NBRC 102507 / CH34) (Ralstonia metallidurans): pheS (Q1LP76)
- Cupriavidus necator (strain ATCC 17699 / DSM 428 / KCTC 22496 / NCIMB 10442 / H16 / Stanier 337) (Ralstonia eutropha): pheS (Q0KBY9)
- Cupriavidus pinatubonensis (strain JMP 134 / LMG 1197) (Cupriavidus necator (strain JMP 134)): pheS (Q472N4), pheT (Q472N3)
- Cupriavidus taiwanensis (strain DSM 17343 / BCRC 17206 / CCUG 44338 / CIP 107171 / LMG 19424 / R1) (Ralstonia taiwanensis (strain LMG 19424)): pheS (B3R4J5)
- Cutibacterium acnes (strain DSM 16379 / KPA171202) (Propionibacterium acnes): pheS (Q6A7V5), pheT (Q6A7V6)
- Cytophaga hutchinsonii (strain ATCC 33406 / DSM 1761 / CIP 103989 / NBRC 15051 / NCIMB 9469 / D465): pheS (Q11Q26)
- Danio rerio (Zebrafish) (Brachydanio rerio): farsa (Q1JPX3)
- Dechloromonas aromatica (strain RCB): pheS (Q47CM8), pheT (Q47CM9)
- Dehalococcoides mccartyi (strain ATCC BAA-2100 / JCM 16839 / KCTC 5957 / BAV1): pheS (A5FS95)
- Dehalococcoides mccartyi (strain ATCC BAA-2266 / KCTC 15142 / 195) (Dehalococcoides ethenogenes (strain 195)): pheS (Q3Z9I8), pheT (Q3Z9I7)
- Dehalococcoides mccartyi (strain CBDB1): pheS (Q3ZZD3), pheT (Q3ZZD2)
- Deinococcus deserti (strain DSM 17065 / CIP 109153 / LMG 22923 / VCD115): pheS (C1CYT5)
- Deinococcus geothermalis (strain DSM 11300 / CIP 105573 / AG-3a): pheS (Q1J1V8)
- Deinococcus radiodurans (strain ATCC 13939 / DSM 20539 / JCM 16871 / CCUG 27074 / LMG 4051 / NBRC 15346 / NCIMB 9279 / VKM B-1422 / R1): pheS (Q9RRX8), pheT (Q9RRX5)
- Delftia acidovorans (strain DSM 14801 / SPH-1): pheS (A9C3D0)
- Desulfatibacillum aliphaticivorans: pheS (B8FFU3)
- Desulfitobacterium hafniense (strain DSM 10664 / DCB-2): pheS (B8G0L8)
- Desulfitobacterium hafniense (strain Y51): pheS (Q251I2)
- Desulforamulus reducens (strain ATCC BAA-1160 / DSM 100696 / MI-1) (Desulfotomaculum reducens): pheS (A4J4Z4)
- Desulforudis audaxviator (strain MP104C): pheS (B1I4I5)
- Desulfosudis oleivorans (strain DSM 6200 / JCM 39069 / Hxd3) (Desulfococcus oleovorans): pheS (A8ZZ70)
- Desulfotalea psychrophila (strain LSv54 / DSM 12343): pheS (Q6ANC1), pheT (Q6ANC2)
- Desulfovibrio desulfuricans (strain ATCC 27774 / DSM 6949 / MB): pheS (B8J4E0)
- Dickeya dadantii (strain 3937) (Erwinia chrysanthemi (strain 3937)): pheT (P37984)
- Dictyoglomus thermophilum (strain ATCC 35947 / DSM 3960 / H-6-12): pheS (B5YER5)
- Dictyoglomus turgidum (strain DSM 6724 / Z-1310): pheS (B8E0D9)
- Dictyostelium discoideum (Social amoeba): phesA (Q54KS8), phesB (Q550D2), mpheS (Q86A68)
- Dinoroseobacter shibae (strain DSM 16493 / NCIMB 14021 / DFL 12): pheS (A8LLH4)
- Drosophila melanogaster (Fruit fly): alpha-PheRS (Q9W3J5), beta-PheRS (Q9VCA5), PheRS-m (O16129)
- Ectopseudomonas mendocina (strain ymp) (Pseudomonas mendocina): pheS (A4XTS5)
- Edwardsiella ictaluri (strain 93-146): pheS (C5B850)
- Ehrlichia canis (strain Jake): pheS (Q3YSX1), pheT (Q3YRN4)
- Ehrlichia chaffeensis (strain ATCC CRL-10679 / Arkansas): pheS (Q2GHR3)
- Ehrlichia ruminantium (strain Gardel): pheS (Q5FH45), pheT (Q5FFS3)
- Ehrlichia ruminantium (strain Welgevonden): pheS (Q5HC40), pheT (Q5HAU7)
- Encephalitozoon cuniculi (strain GB-M1) (Microsporidian parasite): ECU07_1660 (Q8SRG9), ECU04_0900 (Q8SS40)
- Enterobacter sp. (strain 638): pheS (A4W9M7)
- Enterococcus faecalis (strain ATCC 700802 / V583): pheS (Q836J6), pheT (Q836J5)
- Enterocytozoon bieneusi (strain H348) (Microsporidian parasite): EBI_22775 (B7XI98), EBI_21956 (A9CS50)
- Erwinia tasmaniensis (strain DSM 17950 / CFBP 7177 / CIP 109463 / NCPPB 4357 / Et1/99): pheS (B2VEL4)
- Erythrobacter litoralis (strain HTCC2594): pheS (Q2N631)
- Escherichia coli (strain 55989 / EAEC): pheS (B7L6I7)
- Escherichia coli (strain ATCC 8739 / DSM 1576 / NBRC 3972 / NCIMB 8545 / WDCM 00012 / Crooks): pheS (B1IPL3)
- Escherichia coli (strain K12 / DH10B): pheS (B1XG21)
- Escherichia coli (strain K12 / MC4100 / BW2952): pheS (C4ZYH6)
- Escherichia coli (strain K12): pheS (P08312), pheT (P07395)
- Escherichia coli (strain SE11): pheS (B6I8Q7)
- Escherichia coli (strain SMS-3-5 / SECEC): pheS (B1LE16)
- Escherichia coli O127:H6 (strain E2348/69 / EPEC): pheS (B7US97)
- Escherichia coli O139:H28 (strain E24377A / ETEC): pheS (A7ZMI2)
- Escherichia coli O157:H7: pheS (P67037), pheT (Q8XE32)
- Escherichia coli O157:H7 (strain EC4115 / EHEC): pheS (B5YQ02)
- Escherichia coli O17:K52:H18 (strain UMN026 / ExPEC): pheS (B7N552)
- Escherichia coli O45:K1 (strain S88 / ExPEC): pheS (B7MAS5)
- Escherichia coli O6:H1 (strain CFT073 / ATCC 700928 / UPEC): pheS (P67036), pheT (P59664)
- Escherichia coli O6:K15:H31 (strain 536 / UPEC): pheS (Q0THB4)
- Escherichia coli O7:K1 (strain IAI39 / ExPEC): pheS (B7NT62)
- Escherichia coli O8 (strain IAI1): pheS (B7M1C3)
- Escherichia coli O81 (strain ED1a): pheS (B7MVJ3)
- Escherichia coli O9:H4 (strain HS): pheS (A8A0Q6)
- Escherichia fergusonii (strain ATCC 35469 / DSM 13698 / CCUG 18766 / IAM 14443 / JCM 21226 / LMG 7866 / NBRC 102419 / NCTC 12128 / CDC 0568-73): pheS (B7LQ75)
- Exiguobacterium artemiae (strain DSM 17290 / CCUG 55495 / CIP 109462 / JCM 13490 / 255-15) (Exiguobacterium sibiricum): pheS (B1YJZ8)
- Exiguobacterium sp. (strain ATCC BAA-1283 / AT1b): pheS (C4L450)
- Fervidobacterium nodosum (strain ATCC 35602 / DSM 5306 / Rt17-B1): pheS (A7HLU6)
- Flavobacterium johnsoniae (strain ATCC 17061 / DSM 2064 / JCM 8514 / BCRC 14874 / CCUG 350202 / NBRC 14942 / NCIMB 11054 / UW101) (Cytophaga johnsonae): pheS (A5FLW1)
- Flavobacterium psychrophilum (strain ATCC 49511 / DSM 21280 / CIP 103535 / JIP02/86): pheS (A6GVW9)
- Francisella philomiragia subsp. philomiragia (strain ATCC 25017 / CCUG 19701 / FSC 153 / O#319-036): pheS (B0U0C4)
- Francisella tularensis subsp. holarctica (strain FTNF002-00 / FTA): pheS (A7NCN7)
- Francisella tularensis subsp. holarctica (strain LVS): pheS (Q2A322)
- Francisella tularensis subsp. holarctica (strain OSU18): pheS (Q0BLJ8)
- Francisella tularensis subsp. mediasiatica (strain FSC147): pheS (B2SGL8)
- Francisella tularensis subsp. novicida (strain ATCC 15482 / CCUG 33449 / U112): pheS (A0Q6A6)
- Francisella tularensis subsp. tularensis (strain FSC 198): pheS (Q14HK5)
- Francisella tularensis subsp. tularensis (strain SCHU S4 / Schu 4): pheS (Q5NG53), pheT (Q5NG54)
- Francisella tularensis subsp. tularensis (strain WY96-3418): pheS (A4IXV3)
- Fusobacterium nucleatum subsp. nucleatum (strain ATCC 25586 / DSM 15643 / BCRC 10681 / CIP 101130 / JCM 8532 / KCTC 2640 / LMG 13131 / VPI 4355): pheS (Q8RHB4), pheT (Q8RHB5)
- Gallus gallus (Chicken): FARSA (Q5ZJQ2)
- Gemmatimonas aurantiaca (strain DSM 14586 / JCM 11422 / NBRC 100505 / T-27): pheS (C1A492)
- Geobacillus kaustophilus (strain HTA426): pheS (Q5KWE4), pheT (Q5KWE5)
- Geobacillus sp. (strain WCH70): pheS (C5D627)
- Geobacillus thermodenitrificans (strain NG80-2): pheS (A4IRM4)
- Geobacter metallireducens (strain ATCC 53774 / DSM 7210 / GS-15): pheS (Q39VS5), pheT (Q39VS4)
- Geobacter sp. (strain M21): pheS (C6DYJ1)
- Geobacter sulfurreducens (strain ATCC 51573 / DSM 12127 / PCA): pheS (Q74D00), pheT (Q74CZ9)
- Geotalea daltonii (strain DSM 22248 / JCM 15807 / FRC-32) (Geobacter daltonii): pheS (B9M520)
- Geotalea uraniireducens (strain Rf4) (Geobacter uraniireducens): pheS (A5G4T3)
- Gillisella ampelina (strain ATCC BAA-846 / DSM 112012 / S4) (Agrobacterium vitis): pheS (B9JYN0)
- Glaesserella parasuis serovar 5 (strain SH0165) (Haemophilus parasuis): pheS (B8F4T5)
- Gloeobacter violaceus (strain ATCC 29082 / PCC 7421): pheS (Q7NGP0), pheT (Q7NCQ2)
- Gluconacetobacter diazotrophicus (strain ATCC 49037 / DSM 5601 / CCUG 37298 / CIP 103539 / LMG 7603 / PAl5): pheS (A9H167)
- Gluconobacter oxydans (strain 621H) (Gluconobacter suboxydans): pheS (Q5FUA1), pheT (Q5FUA2)
- Gracilaria tenuistipitata var. liui (Red alga): pheT (Q6B8Z8)
- Haemophilus ducreyi (strain 35000HP / ATCC 700724): pheS (Q7VLG2), pheT (Q7VLG3)
- Haemophilus influenzae (strain 86-028NP): pheS (Q4QKM4), pheT (Q4QKM3)
- Haemophilus influenzae (strain ATCC 51907 / DSM 11121 / KW20 / Rd): pheS (P43819), pheT (P43820)
- Haemophilus influenzae (strain PittEE): pheS (A5UCB0)
- Hahella chejuensis (strain KCTC 2396): pheS (Q2SDJ6), pheT (Q2SDJ7)
- Halalkalibacterium halodurans (strain ATCC BAA-125 / DSM 18197 / FERM 7344 / JCM 9153 / C-125) (Bacillus halodurans): pheS (Q9K895), pheT (Q9K896)
- Haloarcula marismortui (strain ATCC 43049 / DSM 3752 / JCM 8966 / VKM B-1809) (Halobacterium marismortui): pheT (Q5UYF3)
- Halobacterium salinarum (strain ATCC 29341 / DSM 671 / R1): pheS (B0R806), pheT (B0R807)
- Halobacterium salinarum (strain ATCC 700922 / JCM 11081 / NRC-1) (Halobacterium halobium): pheS (Q9HMK4), pheT (Q9HMK3)
- Halorubrum lacusprofundi (strain ATCC 49239 / DSM 5036 / JCM 8891 / ACAM 34): pheT (B9LU47)
- Hamiltonella defensa subsp. Acyrthosiphon pisum (strain 5AT): pheS (C4K781)
- Helicobacter acinonychis (strain Sheeba): pheS (Q17YI4)
- Helicobacter hepaticus (strain ATCC 51449 / 3B1): pheS (Q7VK64), pheT (Q7VK65)
- Helicobacter pylori (strain ATCC 700392 / 26695) (Campylobacter pylori): pheS (P56146), pheT (P56145)
- Helicobacter pylori (strain DSM 105292 / G27): pheS (B5Z848)
- Helicobacter pylori (strain HPAG1): pheS (Q1CSL6)
- Helicobacter pylori (strain J99 / ATCC 700824) (Campylobacter pylori J99): pheS (Q9ZKF9), pheT (Q9ZKF8)
- Helicobacter pylori (strain P12): pheS (B6JMP1)
- Helicobacter pylori (strain Shi470): pheS (B2UUF7)
- Heliobacterium modesticaldum (strain ATCC 51547 / Ice1): pheS (B0TEV9)
- Herminiimonas arsenicoxydans: pheS (A4G615)
- Herpetosiphon aurantiacus (strain ATCC 23779 / DSM 785 / 114-95): pheS (A9B8B9)
- Histophilus somni (strain 129Pt) (Haemophilus somnus): pheS (Q0I3K7)
- Histophilus somni (strain 2336) (Haemophilus somnus): pheS (B0UU57)
- Homo sapiens (Human): FARSA (Q9Y285), FARSB (Q9NSD9), FARS2 (O95363)
- Hydrogenovibrio crunogenus (strain DSM 25203 / XCL-2) (Thiomicrospira crunogena): pheS (Q31F18), pheT (Q31F19)
- Hyphomonas neptunium (strain ATCC 15444): pheS (Q0C530)
- Idiomarina loihiensis (strain ATCC BAA-735 / DSM 15497 / L2-TR): pheS (Q5QXL7), pheT (Q5QXL8)
- Jannaschia sp. (strain CCS1): pheS (Q28V93)
- Janthinobacterium sp. (strain Marseille) (Minibacterium massiliensis): pheS (A6SY34)
- Karelsulcia muelleri (strain GWSS) (Sulcia muelleri): pheS (A8Z6A5)
- Klebsiella pneumoniae subsp. pneumoniae (strain ATCC 700721 / MGH 78578): pheS (A6TAI3)
- Klebsiella variicola (strain 342) (Klebsiella pneumoniae): pheS (B5XQD0)
- Korarchaeum cryptofilum (strain OPF8): pheT (B1L7C0)
- Lachnoclostridium phytofermentans (strain ATCC 700394 / DSM 18823 / ISDg) (Clostridium phytofermentans): pheS (A9KHY1)
- Lacticaseibacillus casei (strain BL23) (Lactobacillus casei): pheS (B3WF19)
- Lacticaseibacillus paracasei (strain ATCC 334 / BCRC 17002 / CCUG 31169 / CIP 107868 / KCTC 3260 / NRRL B-441) (Lactobacillus paracasei): pheS (Q038C7)
- Lactiplantibacillus plantarum (strain ATCC BAA-793 / NCIMB 8826 / WCFS1) (Lactobacillus plantarum): pheS (Q88WR3), pheT (Q88WR2)
- Lactobacillus acidophilus (strain ATCC 700396 / NCK56 / N2 / NCFM): pheS (Q5FIY6), pheT (Q5FIY7)
- Lactobacillus delbrueckii subsp. bulgaricus (strain ATCC 11842 / DSM 20081 / BCRC 10696 / JCM 1002 / NBRC 13953 / NCIMB 11778 / NCTC 12712 / WDCM 00102 / Lb 14): pheS (Q1G9C7)
- Lactobacillus gasseri (strain ATCC 33323 / DSM 20243 / BCRC 14619 / CIP 102991 / JCM 1131 / KCTC 3163 / NCIMB 11718 / NCTC 13722 / AM63): pheS (Q041W8)
- Lactobacillus helveticus (strain DPC 4571): pheS (A8YWB7)
- Lactobacillus johnsonii (strain CNCM I-12250 / La1 / NCC 533): pheS (Q74IE1), pheT (Q74IE2)
- Lactococcus lactis subsp. cremoris (strain MG1363): pheS (A2RN75)
- Lactococcus lactis subsp. cremoris (strain SK11): pheS (Q02WL3)
- Lactococcus lactis subsp. lactis (strain IL1403) (Streptococcus lactis): pheS (Q9CEB4), pheT (Q9CEB5)
- Laribacter hongkongensis (strain HLHK9): pheS (C1DDA2)
- Latilactobacillus sakei subsp. sakei (strain 23K) (Lactobacillus sakei subsp. sakei): pheS (Q38VV3), pheT (Q38VV4)
- Lawsonia intracellularis (strain PHE/MN1-00): pheS (Q1MRV5)
- Legionella pneumophila (strain Corby): pheS (A5IAL3)
- Legionella pneumophila (strain Lens): pheS (Q5WT86), pheT (Q5WT87)
- Legionella pneumophila (strain Paris): pheS (Q5X1H7), pheT (Q5X1H8)
- Legionella pneumophila subsp. pneumophila (strain Philadelphia 1 / ATCC 33152 / DSM 7513): pheS (Q5ZS08), pheT (Q5ZS09)
- Leifsonia xyli subsp. xyli (strain CTCB07): pheS (Q6AGD7), pheT (Q6AGD6)
- Leptospira biflexa serovar Patoc (strain Patoc 1 / ATCC 23582 / Paris): pheS (B0SJ52), pheT (B0SJF2)
- Leptospira biflexa serovar Patoc (strain Patoc 1 / Ames): pheS (B0SBK8), pheT (B0SAR6)
- Leptospira borgpetersenii serovar Hardjo-bovis (strain JB197): pheS (Q04P74), pheT (Q04VV0)
- Leptospira borgpetersenii serovar Hardjo-bovis (strain L550): pheS (Q056G0), pheT (Q04XL9)
- Leptospira interrogans serogroup Icterohaemorrhagiae serovar Lai (strain 56601): pheS (Q8EYR3), pheT (Q8EZ26)
- Leptospira interrogans serogroup Icterohaemorrhagiae serovar copenhageni (strain Fiocruz L1-130): pheS (Q72M80), pheT (Q72MG8)
- Leptothrix cholodnii (strain ATCC 51168 / LMG 8142 / SP-6) (Leptothrix discophora (strain SP-6)): pheS (B1XYZ7)
- Leuconostoc citreum (strain KM20): pheS (B1MXE0)
- Levilactobacillus brevis (strain ATCC 367 / BCRC 12310 / CIP 105137 / JCM 1170 / LMG 11437 / NCIMB 947 / NCTC 947) (Lactobacillus brevis): pheS (Q03RM9)
- Ligilactobacillus salivarius (strain UCC118) (Lactobacillus salivarius): pheS (Q1WTY9)
- Limosilactobacillus reuteri (strain DSM 20016) (Lactobacillus reuteri): pheS (A5VKV1)
- Limosilactobacillus reuteri subsp. reuteri (strain JCM 1112) (Lactobacillus reuteri): pheS (B2G885)
- Listeria innocua serovar 6a (strain ATCC BAA-680 / CLIP 11262): pheS (Q92CI7), pheT (Q92CI6)
- Listeria monocytogenes serotype 4a (strain HCC23): pheS (B8DI11)
- Listeria monocytogenes serotype 4b (strain CLIP80459): pheS (C1L2C6)
- Listeria monocytogenes serotype 4b (strain F2365): pheS (Q720K8), pheT (Q720K7)
- Listeria monocytogenes serovar 1/2a (strain ATCC BAA-679 / EGD-e): pheS (Q8Y7Q2), pheT (Q8Y7Q1)
- Listeria welshimeri serovar 6b (strain ATCC 35897 / DSM 20650 / CCUG 15529 / CIP 8149 / NCTC 11857 / SLCC 5334 / V8): pheS (A0AHW2)
- Lysinibacillus sphaericus (strain C3-41): pheS (B1HWA2)
- Macrococcoides caseolyticum (strain JCSC5402) (Macrococcus caseolyticus): pheS (B9E766)
- Magnetococcus marinus (strain ATCC BAA-1437 / JCM 17883 / MC-1): pheS (A0L4K0)
- Malacoplasma penetrans (strain HF-2) (Mycoplasma penetrans): pheS (Q8EUJ8), pheT (Q8EUJ9)
- Mannheimia succiniciproducens (strain KCTC 0769BP / MBEL55E): pheS (Q65TL2), pheT (Q65TL3)
